Relations of Homo sapiens GSTA5 in HumanCyc, through Pathway Commons
Pathway Commons derived these pairs by rule from the database's reactions. Any PMIDs belong to those reactions, and may not test the pair.

GSTA5 catalyses a step that follows the step catalysed by ESD [PMID 4436331]; ETHE1 [PMID 19136963, 23144459]; GSR [PMID 923580, 947404, 1569062, 4448168, 8182750, 8203914 and 20 more]; GSS [PMID 7646467, 8182750, 8203914, 8331657, 8431482, 9551553 and 17 more]; HAGH; N6AMT1 [PMID 21193388]; TRMT112 [PMID 21193388]; TST [PMID 25225291].
GSTA5 catalyses a step that precedes the step catalysed by CLCN6; SLC4A10; SLC4A8 [PMID 11133997].
GSTA5 controls consumption of 1-chloro-2,4-dinitrobenzene [PMID 8182750, 8203914, 8331657, 8431482, 9551553, 9839448 and 15 more].
GSTA5 controls production of S-(2,4-dinitrophenyl)glutathione(1-) [PMID 8182750, 8203914, 8331657, 8431482, 9551553, 9839448 and 15 more]; chloride.